GPAT4 (Homo sapiens): relations recorded in HumanCyc
The pairs below are inferred automatically from reactions and complexes. Any citations are for those, not for the pair itself.

GPAT4 catalyses a step that follows the step catalysed by ADPRM; GDE1 [PMID 10760272, 12576545, 16472945, 17170135, 18238778, 18718904 and 1 more]; GDPD1; GDPD2; GDPD4; GDPD5 [PMID 14702039, 17170135, 18238778, 18667693, 18718904]; GK [PMID 9719371, 15845384, 17170135, 18238778, 18718904]; GK2 [PMID 15845384, 17170135, 18238778, 18718904]; GK3 [PMID 15845384, 17170135, 18238778, 18718904]; GK5; GPCPD1 [PMID 14702039, 17170135, 18238778, 18667693, 18718904]; GPD1 [PMID 3943520, 7772607, 16460752, 17170135, 18238778, 18718904 and 1 more]; SLC37A1.
GPAT4 catalyses a step that precedes the step catalysed by AACS [PMID 7061490, 9212163, 9461603, 10843999, 12623130, 15367102 and 12 more]; ABHD14B [PMID 31478652]; ACAA1 [PMID 6766863, 11330072]; ACAA2 [PMID 18371312]; ACAT1 [PMID 5725512, 17371050]; ACAT2 [PMID 15733928]; ACLY [PMID 1371749, 2295639, 9212163, 9461603, 15367102, 16495223 and 16 more]; ACSBG1 [PMID 9212163, 9461603, 10954726, 12975357, 15367102, 16371355 and 10 more]; ACSBG2 [PMID 9212163, 9461603, 10954726, 12975357, 15367102, 16371355 and 12 more]; ACSF3 [PMID 21846720]; ACSL1 [PMID 1531127, 9212163, 9461603, 10548543, 15292367, 15367102 and 12 more]; ACSL3 [PMID 1531127, 9212163, 9461603, 10548543, 11889465, 12525535 and 16 more]; ACSL6 [PMID 9212163, 9461603, 10548543, 15367102, 15655248, 16495223 and 11 more]; ACSM1 [PMID 10434065, 11470804]; ACSM3; ACSM4; ACSM5; ACSM6; ACSS1; ACSS2 [PMID 9212163, 9461603, 10843999, 12623130, 15367102, 16495223 and 9 more]; ACSS3; ALDH1B1; ALDH3A1 [PMID 6884990, 12810727]; ALDH3B1 [PMID 6884990, 12810727]; ALDH3B2 [PMID 6884990, 12810727].
GPAT4 catalyses a step that precedes the step catalysed by ALDH6A1 [PMID 1527093, 10947204]; BCKDHA [PMID 2365818, 3718468, 9621512]; BCKDHB [PMID 2365818, 3718468, 9621512]; CPT1A [PMID 44, 3955080, 7551818, 7977144, 8214594, 8491807 and 29 more]; CPT1B [PMID 44, 3955080, 7551818, 7977144, 8214594, 8491807 and 29 more]; CPT1C [PMID 44, 3955080, 7551818, 7977144, 8214594, 8491807 and 28 more]; CPT2 [PMID 44, 1528846, 3955080, 7551818, 7977144, 8214594 and 29 more]; DBT [PMID 2365818, 3718468, 9621512]; DHTKD1 [PMID 23141293]; DLD [PMID 2365818, 3718468, 9621512]; HADHB [PMID 7639525]; SCP2 [PMID 10706581]; SLC27A2 [PMID 9212163, 9461603, 10198260, 10479480, 10749848, 11591435 and 18 more]; SLC27A4 [PMID 9, 2009, 10518211, 12856180, 15653672, 16357361 and 4 more]; SLC27A5 [PMID 9212163, 9461603, 10479480, 10749848, 11980911, 15367102 and 14 more].